Proteasomal Pup-dependent pathway in Kineococcus radiotolerans (strain ATCC BAA-149 / DSM 14245 / SRS30216)

Class: Protein degradation

Member: Proteasome-associated ATPase, gene arc (Krad_1866), UniProt A6W963
  Function: ATPase which is responsible for recognizing, binding, unfolding and translocation of pupylated proteins into the bacterial 20S proteasome core particle. May be essential for opening the gate of the 20S proteasome via an interaction with its C-terminus, thereby allowing substrate entry and access to the site of proteolysis. Thus, the C-termini of the proteasomal ATPase may function like a 'key in a lock' to induce gate opening and therefore regulate proteolysis.
  Evidence for the pathway: by sequence model
Member: Pup--protein ligase, gene pafA (Krad_1875), UniProt A6W972, EC 6.3.1.19
  ATP + [prokaryotic ubiquitin-like protein]-L-glutamate + [protein]-L-lysine = ADP + phosphate + N(6)-([prokaryotic ubiquitin-like protein]-gamma-L-glutamyl)-[protein]-L-lysine.
  Function: Catalyzes the covalent attachment of the prokaryotic ubiquitin-like protein modifier Pup to the proteasomal substrate proteins, thereby targeting them for proteasomal degradation. This tagging system is termed pupylation. The ligation reaction involves the side-chain carboxylate of the C-terminal glutamate of Pup and the side-chain amino group of a substrate lysine.
  Evidence for the pathway: by sequence model
Member: Proteasome subunit alpha, gene prcA (Krad_1874), UniProt A6W971
  Regulation: The formation of the proteasomal ATPase ARC-20S proteasome complex, likely via the docking of the C-termini of ARC into the intersubunit pockets in the alpha-rings, may trigger opening of the gate for substrate entry. Interconversion between the open-gate and close-gate conformations leads to a dynamic regulation of the 20S proteasome proteolysis activity.
  Location: Cytoplasm
  Function: Component of the proteasome core, a large protease complex with broad specificity involved in protein degradation.
  Evidence for the pathway: by sequence model
Member: Proteasome subunit beta, gene prcB (Krad_1873), UniProt A6W970, EC 3.4.25.1
  Cleavage of peptide bonds with very broad specificity.
  Regulation: The formation of the proteasomal ATPase ARC-20S proteasome complex, likely via the docking of the C-termini of ARC into the intersubunit pockets in the alpha-rings, may trigger opening of the gate for substrate entry. Interconversion between the open-gate and close-gate conformations leads to a dynamic regulation of the 20S proteasome proteolysis activity.
  Location: Cytoplasm
  Function: Component of the proteasome core, a large protease complex with broad specificity involved in protein degradation.
  Evidence for the pathway: by sequence model
Member: Prokaryotic ubiquitin-like protein Pup, gene pup (Krad_1872), UniProt A6W969
  Function: Protein modifier that is covalently attached to lysine residues of substrate proteins, thereby targeting them for proteasomal degradation. The tagging system is termed pupylation.
  Evidence for the pathway: by sequence model
